MNXR110454: 13-deoxydaunorubicin,NADPH:oxygen oxidoreductase (13-hydroxylating)

Reaction: NADP(+) + (13S)-13-dihydrodaunorubicin + H2O = 13-deoxydaunorubicin + O2 + NADPH
Mass and charge balanced.
Compounds:
- NADP(+) (MNXM5; chebi:58349), C21H25N7O17P3, charge -3, SMILES NC(=O)C1=CC=C[N+]([C@@H]2O[C@H](COP(=O)([O-])OP(=O)([O-])OC[C@H]3O[C@@H](N4C=NC5=C4N=CN=C5N)[C@H](OP(=O)([O-])[O-])[C@@H]3O)[C@@H](O)[C@H]2O)=C1
- (13S)-13-dihydrodaunorubicin (MNXM738764; chebi:31031), C27H31NO10, charge 0, SMILES COC1=C2C(=O)C3=C(O)C4=C(C[C@@](O)([C@H](C)O)C[C@@H]4O[C@H]4C[C@H](N)[C@H](O)[C@H](C)O4)C(O)=C3C(=O)C2=CC=C1
- H2O (WATER; mnx:WATER), H2O, charge 0, SMILES [H]O[H]
- 13-deoxydaunorubicin (MNXM6642; chebi:75297), C27H32NO9, charge 1, SMILES CC[C@]1(O)CC2=C(C(O)=C3C(=O)C4=C(OC)C=CC=C4C(=O)C3=C2O)[C@@H](O[C@H]2C[C@H]([NH3+])[C@H](O)[C@H](C)O2)C1
- O2 (MNXM735438; chebi:15379), O2, charge 0, SMILES O=O
- NADPH (MNXM738702; chebi:57783), C21H26N7O17P3, charge -4, SMILES NC(=O)C1=CN([C@@H]2O[C@H](COP(=O)([O-])OP(=O)([O-])OC[C@H]3O[C@@H](N4C=NC5=C4N=CN=C5N)[C@H](OP(=O)([O-])[O-])[C@@H]3O)[C@@H](O)[C@H]2O)C=CC1
EC numbers: 1.14.13.181 (13-deoxydaunorubicin hydroxylase)

The same reaction in each source database:
- KEGG R06688 (13-deoxydaunorubicin,NADPH:oxygen oxidoreductase (13-hydroxylating)): 13-Deoxydaunorubicin + NADPH + H+ + Oxygen <=> 13-Dihydrodaunorubicin + NADP+ + H2O
- MetaCyc RXN-14829: 13-deoxydaunorubicin + NADPH + H+ + dioxygen => 13-dihydrodaunorubicin + NADP+ + H2O
- Rhea 37851: 13-deoxydaunorubicin + NADPH + O2 + H(+) = 13-dihydrodaunorubicin + NADP(+) + H2O
- ModelSEED rxn15636 (R06688): NADPH + O2 + H+ + Feudomycin A = H2O + NADP + (13S)-13-Dihydrodaunorubicin
- ModelSEED rxn39753 (13-deoxydaunorubicin,NADPH:oxygen oxidoreductase (13-hydroxylating)): NADPH + O2 + H+ + Feudomycin A = H2O + NADP + 13-Dihydrodaunorubicin
